# KCNH2-YWHAE complex

Organism: Homo sapiens
Source: CORUM
Cell line: HEK-293 cells
Purification: coimmunoprecipitation
Reference: PMID 16914520

PKA-dependent phosphorylation of the beta1-adrenergic receptor (beta1AR) promotes its association with 14-3-3epsilon proteins, which disrupts the interaction between ether-a-go-go-related gene (HERG) potassium channel (Kv11.1) and 14-3-3epsilon and contributes to the adrenergic modulation of Kv11.1 channel activity. The association between beta1AR and 14-3-3epsilon is increased by agonist stimulation (PMID: 16914520).

Subunits (2):
- KCNH2 (potassium voltage-gated channel subfamily H member 2): Voltage-gated inwardly rectifying potassium channel KCNH2
- YWHAE (tyrosine 3-monooxygenase/tryptophan 5-monooxygenase activation protein epsilon): 14-3-3 protein epsilon

Functions: potassium ion transmembrane transport; cardiac muscle cell membrane repolarization; regulation of potassium ion transmembrane transport
